Olfr1161 (MGI:MGI:3030995)
GO-CAM causal activity model. Organism: Mus musculus.

Annotated activities:
- Or5d35 acts causally upstream of or within sensory perception of smell [sequence alignment: PMID 14611657]
- Or5d35 acts causally upstream of or within G protein-coupled receptor signaling pathway [sequence alignment: PMID 14611657]
- Or5d35 has olfactory receptor activity [sequence alignment: PMID 14611657]
Other statements:
- Or5d35 (located in membrane) [sequence alignment: PMID 14611657]